MNXR150451: (+)-pulegone,[reduced NADPH---hemoprotein reductase]:oxygen oxidoreductase (9-hydroxylating)

Reaction: (R)-pulegone + [Reduced NADPH---hemoprotein reductase] + O2 = [Oxidized NADPH---hemoprotein reductase] + (R)-menthofuran + 2 H2O
Not balanced or not checked.
Compounds:
- (R)-pulegone (MNXM727904; chebi:35596), C10H16O, charge 0, SMILES CC(C)=C1CC[C@@H](C)CC1=O
- [Reduced NADPH---hemoprotein reductase] (MNXM728239; keggC:C03024)
- O2 (MNXM735438; chebi:15379), O2, charge 0, SMILES O=O
- [Oxidized NADPH---hemoprotein reductase] (MNXM729103; keggC:C03161)
- (R)-menthofuran (MNXM733721; chebi:6750), C10H14O, charge 0, SMILES CC1=COC2=C1CC[C@@H](C)C2
- H2O (WATER; mnx:WATER), H2O, charge 0, SMILES [H]O[H]
EC numbers: 1.14.14.143 ((+)-menthofuran synthase)

The same reaction in each source database:
- KEGG R08923 ((+)-pulegone,[reduced NADPH---hemoprotein reductase]:oxygen oxidoreductase (9-hydroxylating)): Pulegone + [Reduced NADPH---hemoprotein reductase] + Oxygen <=> (+)-Menthofuran + [Oxidized NADPH---hemoprotein reductase] + 2 H2O
